Pathway: 2-deoxy-D-ribose 1-phosphate degradation
Organism: Crocosphaera subtropica (strain ATCC 51142 / BH68) (Cyanothece sp. (strain ATCC 51142))

Class: Carbohydrate degradation

Sub-pathway: D-glyceraldehyde 3-phosphate and acetaldehyde from 2-deoxy-alpha-D-ribose 1-phosphate
Step 2 of 2: Deoxyribose-phosphate aldolase, gene deoC (cce_3026), UniProt B1WW41, EC 4.1.2.4
  2-deoxy-D-ribose 5-phosphate = D-glyceraldehyde 3-phosphate + acetaldehyde [RHEA:12821]
  Location: Cytoplasm
  Evidence for the pathway: by sequence model
